IFI27
Organism: Homo sapiens
Identifier: P40305
Protein name: Interferon alpha-inducible protein 27, mitochondrial

Regulation collected from pathway and interaction resources:
CDK4 (Cyclin-dependent kinase 4) acts on IFI27 [HPRD, PhosphoPoint, SPIKE; PMID 9837900, 16189514]
Signalling regulators without a cited paper, each activates IFI27: BMPR1B, CCNE1 [Wang]
Signalling regulators without a cited paper, each inhibits IFI27: PIK3CG [Wang]
FOXA1 (Hepatocyte nuclear factor 3-alpha) induces transcription of IFI27 [DoRothEA-A, HTRI, HTRIdb, PAZAR, DoRothEA confidence A; PMID 16331276]
FOXO3 (Forkhead box protein O3) induces transcription of IFI27 [HTRI, HTRIdb, DoRothEA confidence D; PMID 17522055]
IRF2 (Interferon regulatory factor 2) induces transcription of IFI27 [ExTRI, NTNU.Curated; PMID 11722583]
STAT1 (Signal transducer and activator of transcription 1-alpha/beta) induces transcription of IFI27 [ARACNe-GTEx, ENCODE-proximal, ExTRI, JASPAR, NTNU.Curated, PAZAR, DoRothEA confidence B; PMID 12356687]
VDR (Vitamin D3 receptor) induces transcription of IFI27 [HTRI, HTRIdb, DoRothEA confidence D; PMID 16518840]
hsa-miR-942-5p targets the mRNA of IFI27 [miRTarBase, ncRDeathDB; PMID 24727952, 24970806, 35974384]
hsa-miR-942-3p targets the mRNA of IFI27 [ncRDeathDB; PMID 24727952, 24970806]
hsa-miR-502-5p targets the mRNA of IFI27 [miRTarBase; PMID 25103640]

Intercellular roles and location: intracellular, transmembrane